L-tryptophan--pyruvate aminotransferase
Rhea reaction RHEA:27586

Enzyme classification: EC 2.6.1.99, L-tryptophan--pyruvate aminotransferase
Equation: L-tryptophan + pyruvate = indole-3-pyruvate + L-alanine
Left side:
- L-tryptophan [L-tryptophan zwitterion]: CHEBI:57912; formula C11H12N2O2, charge 0; SMILES [NH3+][C@@H](Cc1c[nH]c2ccccc12)C(=O)[O-]
- pyruvate: CHEBI:15361; formula C3H3O3, charge -1; SMILES CC(=O)C(=O)[O-]
Right side:
- indole-3-pyruvate [3-(indol-3-yl)pyruvate]: CHEBI:17640; formula C11H8NO3, charge -1; SMILES O=C([O-])C(=O)Cc1c[nH]c2ccccc12
- L-alanine [L-alanine zwitterion]: CHEBI:57972; formula C3H7NO2, charge 0; SMILES C[C@H]([NH3+])C(=O)[O-]
Reaction SMILES (left to right): [NH3+][C@@H](CC1=CNC2=C1C=CC=C2)C(=O)[O-].CC(=O)C(=O)[O-]>>O=C([O-])C(=O)CC1=CNC2=C1C=CC=C2.C[C@H]([NH3+])C(=O)[O-]
Status: approved, chemically balanced.
Gene Ontology function: GO:0080097 L-tryptophan:pyruvate transaminase activity
Cross-references: KEGG R10180; MetaCyc RXN-10139
Specific form of: a 2-oxocarboxylate + L-alanine = an L-alpha-amino acid + pyruvate (RHEA:19953)

Enzymes curated in Swiss-Prot (3 proteins, 1 organisms):
- Arabidopsis thaliana (Mouse-ear cress): TAR2, Tryptophan aminotransferase-related protein 2 (Q94A02); TAR1, Tryptophan aminotransferase-related protein 1 (Q9LR29); TAA1, L-tryptophan--pyruvate aminotransferase 1 (Q9S7N2; experimental; PMID:22025724)

Literature: PMID:22155950, PMID:38593075, PMID:21335375, PMID:22025724, PMID:18394996
